TERT (Homo sapiens): relations recorded in Comparative Toxicogenomics Database
This database curates links between chemicals and genes. Its gene-to-gene pairs are inferred by rule, often only because both genes are linked to the same chemical, so the cited papers may not show a direct effect.

TERT controls expression of MYC [PMID 19571879, 30851366]; SP1 [PMID 30851366].
TERT has its expression controlled by BDNF [PMID 33713149]; CTCF; CYP1A1 [PMID 17141429]; E2F1 [PMID 11433024, 19451745]; GDNF [PMID 33713149]; GH1 [PMID 23851143]; IL1B [PMID 21954917]; MYC [PMID 10022128, 10637317, 12151407, 16287840, 16785237, 17967894 and 2 more]; NFATC4 [PMID 34192554]; NFE2L2 [PMID 30851366]; SP1 [PMID 10637317, 12151407]; TGFB3 [PMID 33713149]; TP53 [PMID 15016801, 36634904].
TERT has its state changed by ABCB1 [PMID 18093727]; ABCC1 [PMID 12018890, 15761015, 23052202]; AQP9 [PMID 15336539, 15761015, 16968895, 19100828, 23563754, 25953102]; BIN1 [PMID 18093727]; CES1 [PMID 17267411, 18499340]; CSF3 [PMID 15761015, 22940758]; SLC2A1 [PMID 15761015, 17064664].
TERT is affected by (-)-demecolcine [PMID 23649840]; (-)-epigallocatechin 3-gallate [PMID 18581255, 20706672]; (R,R,R)-alpha-tocopherol [PMID 20112180]; 1,1,1-Trichloro-2-(o-chlorophenyl)-2-(p-chlorophenyl)ethane [PMID 26225806]; 1-(5-Isoquinolinesulfonyl)-2-Methylpiperazine [PMID 9434777]; 17beta-estradiol [PMID 15585566, 16051634, 16327978, 16798746, 17075048, 19501078 and 4 more]; 17beta-hydroxy-17-methylestra-4,9,11-trien-3-one [PMID 19561322]; 2,2',4,4',5,5'-hexachlorobiphenyl [PMID 26330309]; 2,3,7,8-tetrachlorodibenzodioxine [PMID 16327978, 17141429, 26290441]; 3',5'-cyclic AMP [PMID 33713149]; 3,3',4,4',5-pentachlorobiphenyl [PMID 26330309]; 3-aminobenzamide [PMID 12488552]; 4,4'-sulfonyldiphenol [PMID 31601247]; 4-\{[(5,5,8,8-tetramethyl-5,6,7,8-tetrahydronaphthalen-2-yl)carbonyl]amino\}benzoic acid [PMID 16482212]; 5-aza-2'-deoxycytidine [PMID 17267411, 18021753, 18045574]; 5-azacytidine [PMID 18045574, 19451745]; 5-fluorouracil [PMID 15003732, 16455633, 16929163, 17923759, 17996122]; Aflatoxin B2 alpha [PMID 30157460]; Arsenic [PMID 19337508, 22917110, 25304211]; Arsenic Trioxide [PMID 11714746, 12962562, 15228664, 15761015, 15996315, 16107885 and 16 more]; BKM120 [PMID 30316766, 31539632]; Boldine [PMID 25746354]; Glucose [PMID 35264022]; Honokiol [PMID 27259399]; L-ascorbic acid [PMID 33713149].
TERT is affected by LY294002 [PMID 15590986, 16798746, 30851366]; N-acetyl-L-cysteine [PMID 19409983, 30851366]; Nandrolone decanoate [PMID 19561322, 26541207]; Osajin [PMID 20706672]; PX-866 [PMID 27017931]; Pomiferin [PMID 20706672]; Resveratrol [PMID 20706672, 26459286]; Rosavin [PMID 20706672]; SB 203580 [PMID 23382840]; SB-202190 [PMID 23382840]; Selenium [PMID 17948765]; U0126 [PMID 23382840, 23409030, 29192164]; abacavir [PMID 19358275]; acetylsalicylic acid [PMID 20457246]; acrolein [PMID 32699268]; aflatoxin B1 [PMID 30157460]; all-trans-retinoic acid [PMID 15770638, 16054129, 16107885, 16180984, 16482212, 16584924 and 7 more]; alpha-pinene [PMID 32699268]; anthra[1,9-cd]pyrazol-6(2H)-one [PMID 23382840]; azoxystrobin [PMID 33512557]; benzamide [PMID 11563329, 16098204]; benzo[a]pyrene [PMID 27901495, 35151814]; benzo[e]pyrene [PMID 30157460]; berberine [PMID 25265580]; bicalutamide [PMID 15638997].
TERT is affected by bisphenol A [PMID 15368248, 29192164, 31601247, 34947998, 36572933]; bucladesine [PMID 20823114]; calcitriol [PMID 21592394]; camptothecin [PMID 30851366]; chelidonine [PMID 25265580]; choline [PMID 17616785]; cisplatin [PMID 16082193, 17923759, 24571982, 27594783]; citric acid [PMID 16624386]; copper(II) sulfate [PMID 19549813]; curcumin [PMID 17096185]; deguelin [PMID 33512557]; dibenzoylmethane [PMID 16051634]; dicrotophos [PMID 28302478]; dimethyl sulfoxide [PMID 26330309]; disodium selenite [PMID 14673504]; doxorubicin [PMID 15003732, 16077987, 18560228, 36634904]; ellagic acid [PMID 19501078]; endosulfan [PMID 15832825]; ethanol [PMID 34192554, 34405320]; ethyl methanesulfonate [PMID 23649840]; fluorometholone [PMID 35264022]; fonofos [PMID 22847954]; formaldehyde [PMID 18045764, 23649840]; fulvestrant [PMID 19501078, 31601247]; gefitinib [PMID 17094457].
TERT is affected by gemcitabine [PMID 16929163]; genistein [PMID 20706672]; glutathione [PMID 30851366]; hydrogen peroxide [PMID 15761015, 20112180]; isothiocyanate [PMID 23382840]; isovitexin 8-C-beta-glucoside [PMID 21803027]; letrozole [PMID 19561322]; mangiferin [PMID 17634039]; manumycin A [PMID 19409983]; medroxyprogesterone acetate [PMID 20823114]; methapyrilene [PMID 30157460]; mitomycin C [PMID 24838295]; ozone [PMID 32699268]; paclitaxel [PMID 17701358, 18098270]; parathion [PMID 22847954]; pesticide [PMID 30678827]; phorbol 13-acetate 12-myristate [PMID 26330309]; picoxystrobin [PMID 33512557]; platycodin D [PMID 18093727]; pterostilbene [PMID 26459286, 34405320]; puerarin [PMID 20706672]; quercetin [PMID 16082193, 21632981, 21902895]; raloxifene hydrochloride [PMID 16798746, 27017931]; reactive oxygen species [PMID 15761015, 18336854]; retinoid [PMID 16482212].
TERT is affected by silicon dioxide [PMID 25895662]; sirolimus [PMID 12939469, 16455087, 17996122, 20863555]; sodium arsenite [PMID 16966277, 19337508, 19464579, 22199297, 25199682, 29039521 and 2 more]; sodium dodecyl sulfate [PMID 17936526]; sphingosine [PMID 9434777]; staurosporine [PMID 9434777]; succimer [PMID 26378955]; sulforaphane [PMID 26833863]; tamoxifen [PMID 16051634, 19501078, 19561322]; terbufos [PMID 22847954]; testosterone [PMID 21592394]; trichostatin A [PMID 16051188]; troglitazone [PMID 20650001]; urethane [PMID 28818685]; valproic acid [PMID 29154799]; volatile organic compound [PMID 32699268]; wortmannin [PMID 30851366]; zidovudine [PMID 16601281, 18097608]; zinc dichloride [PMID 16624386].
TERT is in a complex with CTCF; ESR1; RELA; SP1.